Reaction catalysed:
- L-proline + NADP(+) = 1-pyrroline-2-carboxylate + NADPH + H(+)
- L-proline + NAD(+) = 1-pyrroline-2-carboxylate + NADH + H(+)
Rhea reactions: L-proline + NADP(+) = 1-pyrroline-2-carboxylate + NADPH + H(+) (RHEA:20317); L-proline + NAD(+) = 1-pyrroline-2-carboxylate + NADH + H(+) (RHEA:20321)

Swiss-Prot proteins (13 in 11 organisms):
- Agrobacterium fabrum (strain C58 / ATCC 33970) (Agrobacterium tumefaciens (strain C58)): Atu4676 (Q7CVK1)
- Ancylobacter novellus (strain ATCC 8093 / DSM 506 / JCM 20403 / CCM 1077 / IAM 12100 / NBRC 12443 / NCIMB 10456) (Starkeya novella): Snov_0154 (D7A0Y0)
- Bacillus cereus (strain ATCC 10987 / NRS 248): BCE_0995 (Q73CR9)
- Bacillus cereus (strain ATCC 14579 / DSM 31 / CCUG 7414 / JCM 2152 / NBRC 15305 / NCIMB 9373 / NCTC 2599 / NRRL B-3711): BC_0906 (Q81HB0)
- Bacillus cereus (strain ZK / E33L): arcB (Q63FA5)
- Bacillus thuringiensis subsp. konkukian (strain 97-27): arcB (Q6HMS8)
- Burkholderia ambifaria (strain ATCC BAA-244 / DSM 16087 / CCUG 44356 / LMG 19182 / AMMD) (Burkholderia cepacia (strain AMMD)): Bamb_3547 (Q0B9S2), Bamb_3766 (Q0B953)
- Burkholderia multivorans (strain ATCC 17616 / 249): ocd (A9AKH1), ybiC (A9ALD3)
- Colwellia psychrerythraea (strain 34H / ATCC BAA-681) (Vibrio psychroerythus): lhpI (Q485R8)
- Paracoccus denitrificans (strain Pd 1222): Pden_1185 (A1B196)
- Pseudomonas fluorescens (strain ATCC BAA-477 / NRRL B-23932 / Pf-5): PFL_1416 (Q4KGT8)

This is EC 1.5.1.49, 1-pyrroline-2-carboxylate reductase [NAD(P)H].
Class: Oxidoreductases (EC 1.-.-.-) > Acting on the CH-NH group of donors (EC 1.5.-.-) > With NAD(+) or NADP(+) as acceptor (EC 1.5.1.-)
Comments:
- The enzyme from the bacterium Colwellia psychrerythraea is involved in trans-3-hydroxy-L-proline metabolism.
- In contrast to EC 1.5.1.1 which shows similar activity with 1-piperideine-2-carboxylate and 1-pyrroline-2-carboxylate, this enzyme is specific for the latter.
- While the enzyme is active with both NADH and NADPH, activity is higher with NADPH.
